Protein: PTPRT (protein tyrosine phosphatase receptor type T)
Organism: Homo sapiens
Source: PhosphoSitePlus regulatory sites
Protein type: EC 3.1.3.48; Membrane protein, integral; Motility/polarity/chemotaxis; PHOSPHATASE; Receptor protein phosphatase, tyrosine
UniProt: O14522-1

Modified sites with a known effect (1):
- Y915 phosphorylation: GYGFKEEyEALPEGQ | function: molecular association, regulation; enzymatic activity, inhibited | process: cell growth, altered | protein binding: PTPRT iso1 (induced); NLGN1 (disrupted) | note: attenuates synapse formation | PMID 19816407
